TOGARAM1 (Homo sapiens): relations recorded in Comparative Toxicogenomics Database

TOGARAM1 is affected by (-)-demecolcine [PMID 23649840]; N(alpha)-methyl-L-tryptophan [PMID 31054353]; acrolein [PMID 32699268]; aflatoxin B1 [PMID 27153756, 30157460]; alpha-pinene [PMID 32699268]; cyclosporin A [PMID 20106945]; doxorubicin [PMID 29803840]; ethyl methanesulfonate [PMID 23649840]; formaldehyde [PMID 20655997, 23649840]; leflunomide [PMID 28988120]; methyl methanesulfonate [PMID 23649840]; methylarsonous acid [PMID 24625837]; nickel sulfate [PMID 16780908]; ozone [PMID 28652203, 32699268]; silicon dioxide [PMID 25351596]; sunitinib [PMID 31533062]; valproic acid [PMID 25979313, 29154799]; volatile organic compound [PMID 32699268].